UDP-N-acetyl-alpha-D-glucosamine biosynthesis in Bacillus cereus (strain G9842)

Class: Nucleotide-sugar biosynthesis

Sub-pathway: N-acetyl-alpha-D-glucosamine 1-phosphate from alpha-D-glucosamine 6-phosphate (route II)
Step 2 of 2: Bifunctional protein GlmU, gene glmU (BCG9842_B5262), UniProt B7ISV9, EC 2.7.7.23, 2.3.1.157
  alpha-D-glucosamine 1-phosphate + acetyl-CoA = N-acetyl-alpha-D-glucosamine 1-phosphate + CoA + H(+) [RHEA:13725]
  N-acetyl-alpha-D-glucosamine 1-phosphate + UTP + H(+) = UDP-N-acetyl-alpha-D-glucosamine + diphosphate [RHEA:13509]
  Cofactors: Mg(2+)
  Location: Cytoplasm
  Evidence for the pathway: by sequence model

Sub-pathway: UDP-N-acetyl-alpha-D-glucosamine from N-acetyl-alpha-D-glucosamine 1-phosphate
Step 1 of 1: Bifunctional protein GlmU, gene glmU (BCG9842_B5262), UniProt B7ISV9, EC 2.7.7.23, 2.3.1.157
  alpha-D-glucosamine 1-phosphate + acetyl-CoA = N-acetyl-alpha-D-glucosamine 1-phosphate + CoA + H(+) [RHEA:13725]
  N-acetyl-alpha-D-glucosamine 1-phosphate + UTP + H(+) = UDP-N-acetyl-alpha-D-glucosamine + diphosphate [RHEA:13509]
  Cofactors: Mg(2+)
  Location: Cytoplasm
  Evidence for the pathway: by sequence model
